LuxR family transcriptional regulator, csgAB operon transcriptional regulatory protein
KEGG ortholog K04333
Symbol: csgD

Pathways:
Biofilm formation - Escherichia coli (map02026)

Functional classification:
KEGG Orthology (KO) > Brite Hierarchies > Protein families: genetic information processing > Transcription factors
Transcription factors > Prokaryotic type > Helix-turn-helix > LuxR family

Genes in model organisms:
Escherichia coli K-12 MG1655: csgD

Cross-references:
COG: COG2197

References:
Brombacher E et al. Gene expression regulation by the Curli activator CsgD protein: modulation of cellulose biosynthesis and control of negative determinants for microbial adhesion. J Bacteriol 188:2027-37 (2006) doi:10.1128/JB.188.6.2027-2037.2006
Rosser T et al. Pathogenic potential of emergent sorbitol-fermenting Escherichia coli O157:NM. Infect Immun 76:5598-607 (2008) doi:10.1128/IAI.01180-08
